Ortholog: versiconal hemiacetal acetate esterase
KEGG ortholog K17648
Symbol: ESTA
EC: 3.1.1.94

## Reactions catalysed
- Versiconol acetate + H2O <=> Versiconol + Acetate (R10398)
- Versiconal hemiacetal acetate + H2O <=> Versiconal + Acetate (R10401)

## Pathways
- Aflatoxin biosynthesis (map00254)
- Metabolic pathways (map01100)
- Biosynthesis of secondary metabolites (map01110)

## Modules
- Aflatoxin biosynthesis, malonyl-CoA => aflatoxin B1 (M00937)

## Functional classification
- Enzymes > 3. Hydrolases > 3.1  Acting on ester bonds > 3.1.1  Carboxylic-ester hydrolases > 3.1.1.94  versiconal hemiacetal acetate esterase

## Cross-references
- COG: COG0657
- GO: 0140397

## References
- Chang PK et al. The Aspergillus parasiticus estA-encoded esterase converts versiconal hemiacetal acetate to versiconal and versiconol acetate to versiconol in aflatoxin biosynthesis. Appl Environ Microbiol 70:3593-9 (2004) doi:10.1128/AEM.70.6.3593-3599.2004
